AGK (Acylglycerol kinase, mitochondrial, Q53H12), Homo sapiens

Lipid metabolism enzyme curated in SwissLipids (SLP:000000638). Curated reactions: 7.

- ATP + 1-(9Z-octadecenoyl)-sn-glycerol => ADP + H+ + 1-(9Z-octadecenoyl)-sn-glycero-3-phosphate [RHEA:41080]
- 1,2-di-(9Z-octadecenoyl)-sn-glycerol + ATP => 1,2-di-(9Z-octadecenoyl)-sn-glycero-3-phosphate + ADP + H+ [RHEA:40328]
- ATP + 1,2-diacyl-sn-glycerol => 1,2-diacyl-sn-glycero-3-phosphate + ADP + H+ [RHEA:10273]
- ATP + 1-acyl-sn-glycerol => H+ + ADP + 1-acyl-sn-glycero-3-phosphate [RHEA:33748]
- ATP + 1-hexadecanoyl-sn-glycerol => 1-hexadecanoyl-sn-glycero-3-phosphate + ADP + H+ [RHEA:43309]
- 2-(5Z,8Z,11Z,14Z)-eicosatetraenoylglycerol + ATP => H+ + ADP + 2-(5Z,8Z,11Z,14Z-eicosatetraenoyl)-sn-glycero-3-phosphate [RHEA:43317]
- N-(hexanoyl)-sphing-4-enine + ATP => ADP + N-(hexanoyl)-sphing-4-enine-1-phosphate + H+ [RHEA:43313]